GNPDA2 (Homo sapiens): relations recorded in HumanCyc
Pathway Commons derived these pairs by rule from the database's reactions. Any PMIDs belong to those reactions, and may not test the pair.

GNPDA2 catalyses a step that follows the step catalysed by ADA [PMID 6947796, 12381379]; ADAT1; ADPGK; AICDA [PMID 11727199]; AMPD1; AMPD2 [PMID 7646062, 15646034]; AMPD3; AOC1 [PMID 8144586]; AOC2 [PMID 19588076]; AOC3 [PMID 8920635, 19588076]; ASPDH; ASPG [PMID 28542249]; ASRGL1 [PMID 19839645]; BTD; CDA [PMID 7923172]; CTH [PMID 10212249, 19261609, 23600844]; DAO [PMID 16616139]; DCTD [PMID 7685356]; F13A1 [PMID 21742792]; F13B [PMID 21742792]; FAAH [PMID 9122178, 9822713]; FAAH2 [PMID 17015445]; FBP1 [PMID 8387495]; FBP2 [PMID 9678974]; FTCD [PMID 12815595].
GNPDA2 catalyses a step that follows the step catalysed by GDA [PMID 2372926, 3966794, 10075721, 20023034]; GFPT1 [PMID 1460020, 9438414, 9714720, 10198162, 11842094, 12616532 and 2 more]; GFPT2 [PMID 1460020, 9438414, 9714720, 10198162, 11842094, 12616532 and 2 more]; HAL [PMID 8530107]; HMBS [PMID 6769048]; IL4I1; KYAT1 [PMID 7883047]; KYAT3; LOX; LOXL1; LOXL2; LOXL3; LOXL4; MAOA [PMID 3996536, 4156831, 11134050, 11812236]; MAOB [PMID 3996536, 4156831, 11134050, 16402116]; MPI; NIT2; NTAN1 [PMID 21375249]; NTAQ1 [PMID 19560421]; PADI1 [PMID 12416996]; PADI2 [PMID 12392711]; PADI3 [PMID 11069618]; PADI4 [PMID 10488123]; PADI6 [PMID 12654293, 15087120]; PFKFB1 [PMID 12379646].
GNPDA2 catalyses a step that follows the step catalysed by PFKFB2 [PMID 11069105]; PFKFB3 [PMID 17499765]; PFKFB4 [PMID 8830046]; PNPO [PMID 12824491]; QPCT [PMID 12196024]; RHAG; RHBG; RHCG; SDS [PMID 18342636]; SDSL [PMID 18342636]; TALDO1 [PMID 11283793]; TGM1 [PMID 10196183, 10411887]; TGM2; TGM3; TGM4; TGM5; TGM6; TGM7; TIGAR [PMID 16839880]; TKT [PMID 8419340]; TKTL1; TKTL2; UPB1 [PMID 11508704].
GNPDA2 catalyses a step that precedes the step catalysed by CPS1 [PMID 6249820, 7248316]; GFPT1 [PMID 1460020, 9438414, 9714720, 10198162, 11842094, 12616532 and 2 more]; GFPT2 [PMID 1460020, 9438414, 9714720, 10198162, 11842094, 12616532 and 2 more]; GLUL [PMID 8551033, 9359847, 9438414, 9714720, 12616532, 12965206 and 2 more]; GMPR; GMPR2; MPI [PMID 3080572, 8307007, 9438414, 9525984, 9585601, 9714720 and 5 more]; PFKFB1 [PMID 2837207, 3052289, 7574501, 9438414, 9464277, 9714720 and 5 more]; PFKFB2 [PMID 2837207, 3052289, 7574501, 9438414, 9464277, 9714720 and 5 more]; PFKFB3 [PMID 2837207, 3052289, 7574501, 9438414, 9464277, 9714720 and 5 more]; PFKFB4 [PMID 2837207, 3052289, 7574501, 8830046, 9438414, 9464277 and 5 more]; PFKL [PMID 2960695, 6444721, 6451249, 7825568, 8117307, 9438414 and 4 more]; PFKM [PMID 2960695, 4241008, 6444721, 6451249, 7825568, 8117307 and 4 more]; PFKP [PMID 2960695, 4241008, 6444721, 6451249, 7825568, 8117307 and 4 more].